# Sezolamide hydrochloride (USAN)
KEGG drug D03845

[Properties]
- Formula: C11H18N2O4S3. HCl
- Exact mass: 374.0195
- Mol weight: 374.93

[Efficacy]
- Antiglaucoma, Carbonic anhydrase inhibitor

[Pathways of the targets]
- Proximal tubule bicarbonate reclamation (hsa04964)
- Collecting duct acid secretion (hsa04966)

[Class]
- Cardiovascular agent
- DG01534  Carbonic anhydrase inhibitor

[Classification]
- Drug groups > Cardiovascular agent > DG01534  Carbonic anhydrase inhibitor
- Target-based classification of drugs > Enzymes > Lyases (EC4) > Aldehyde-lyases > CA

[Cross-references]
- CAS: 119271-78-2
- PubChem: 17397931
- LigandBox: D03845
